OR6Q1 (olfactory receptor, family 6, subfamily Q, member 1)
Signalling relations curated in SPIKE. Organism: Homo sapiens.

- Member of: Olfactory receptors-F6 (family)